tyrosine-specific transport protein
KEGG ortholog K03834
Symbol: tyrP

## Functional classification
- KEGG Orthology (KO) > Brite Hierarchies > Protein families: signaling and cellular processes > Transporters
- Transporters > Other transporters > Electrochemical potential-driven transporters

## Genes in model organisms
- Arabidopsis thaliana (thale cress): AT5G19500
- Escherichia coli K-12 MG1655: tyrP
- Oryza sativa japonica (Japanese rice): 4344191

## Cross-references
- COG: COG0814
- TC: 2.A.42.1.1

## References
- Heatwole VM and Somerville RL. Cloning, nucleotide sequence, and characterization of mtr, the structural gene for a tryptophan-specific permease of Escherichia coli K-12. J Bacteriol 173:108-15 (1991) PMID:1987112
